MAPK14 (mitogen-activated protein kinase 14) (part 2 of 4)
Homo sapiens, CollecTRI2

Regulator class: candidate transcription cofactor
Content: signed links from curated resources and from text mining of abstracts (ExTRI2); counts in brackets are statements of an increase or a decrease

Activated targets, continued:
- FCER1A: ExTRI2 (2 up, 0 down); PMID 25912722
- FCER2: ExTRI2; PMID 16920928
- FCGR2B: ExTRI2 (2 up, 0 down); PMID 29508016
- FERMT2 (FERM domain containing kindlin 2): ExTRI2; PMID 30245857
- FGB: ExTRI2; PMID 22090363
- FGF2: ExTRI2 (11 up, 0 down); PMID 26811540, 21108934, 22000455, 24448199, 25374926, 23331079, 26729053, 29768523
- FGF21: ExTRI2 (10 up, 0 down); PMID 26769382, 34449315, 31474567, 34917917, 35592906, 34675006, 34957482, 32736697 and 1 more
- FGF23: ExTRI2 (4 up, 0 down); PMID 31201665
- FGFBP1: ExTRI2 (8 up, 0 down); PMID 10753873, 11313920, 12670924
- FGFR2: ExTRI2; PMID 23613863
- FGFR3: ExTRI2; PMID 29463565
- FGL2: ExTRI2 (7 up, 0 down); PMID 24604562, 28868583, 27709492, 9822700, 35749999
- FLG: ExTRI2 (2 up, 0 down); PMID 33777162, 28165292, 33621359
- FLNA: ExTRI2 (3 up, 0 down); PMID 16797880, 12324467
- FLT1 (fms related receptor tyrosine kinase 1): ExTRI2; PMID 16968331, 22718299
- FN1: ExTRI2 (37 up, 1 down); PMID 21506116, 17960111, 16179645, 15698454, 28977919, 11854297, 12372774, 34715142 and 24 more
- FOS: ExTRI2 (86 up, 4 down); PMID 22073300, 24479681, 10794661, 10602506, 15122339, 18569623, 10648884, 10854067 and 71 more
- FOSB (FosB proto-oncogene, AP-1 transcription factor subunit): ExTRI2 (3 up, 0 down); PMID 37692516, 9393876, 24039801
- FOSL1: ExTRI2 (3 up, 0 down); PMID 22860234, 27002720, 10762717
- FOSL2 (FOS like 2, AP-1 transcription factor subunit): ExTRI2 (2 up, 0 down); PMID 10762717, 32464317
- FOXA2: ExTRI2; PMID 37664675, 29200841
- FOXC1: ExTRI2 (2 up, 0 down); PMID 37558004, 31650548
- FOXC2: ExTRI2; PMID 27292262
- FOXO1: ExTRI2 (3 up, 1 down); PMID 17113751, 17005604, 20300563, 17303659
- FOXO3: ExTRI2 (8 up, 3 down); PMID 35690101, 27036874, 22128155, 31232696, 34771123, 24145720, 24215867, 18465250 and 2 more
- FSD1: ExTRI2 (3 up, 0 down); PMID 22911796
- FSHB: ExTRI2 (11 up, 0 down); PMID 22549017, 17823303, 23178797, 21076077, 14736735, 31034837, 12606325, 34270805
- FURIN: ExTRI2 (3 up, 0 down); PMID 20980434, 18323532, 19406831
- FUT7 (fucosyltransferase 7): ExTRI2 (2 up, 0 down); PMID 25941329, 11046029
- G6PC1: ExTRI2; PMID 16272151, 25595884
- GADD45A: ExTRI2 (9 up, 0 down); PMID 29749481, 36641231, 27121748, 37454120, 36617174, 10514426, 25092802, 14609732 and 1 more
- GADD45B: ExTRI2 (9 up, 0 down); PMID 12933797, 23948959, 38167059, 29356020, 22077320
- GADD45G: ExTRI2; PMID 22077320
- GATA2 (GATA binding protein 2): ExTRI2 (2 up, 0 down); PMID 27545880, 27926494
- GATA3: ExTRI2; PMID 23974957, 22496903, 22222821
- GATA4: ExTRI2 (2 up, 0 down); PMID 21053276, 21693691, 34773653
- GBP1: ExTRI2; PMID 22162832
- GBP2: ExTRI2; PMID 26848767
- GCG: ExTRI2 (2 up, 0 down); PMID 32910486, 35818327
- GCLC: ExTRI2 (6 up, 2 down); PMID 15485876, 22749808, 20128681, 18550274, 32802886, 10924859, 33424997, 26313892
- GCLM: ExTRI2 (2 up, 1 down); PMID 16460683, 35163001, 33424997
- GCNT1: ExTRI2; PMID 25941329
- GDF11: ExTRI2; PMID 33146403
- GDF15: ExTRI2 (10 up, 0 down); PMID 24440808, 19540205, 23261467, 22410117, 34662721, 19125423, 18413810
- GDNF: ExTRI2 (2 up, 0 down); PMID 19362079
- GFAP: ExTRI2 (3 up, 0 down); PMID 34571074, 25158784, 30217465
- GGT1: ExTRI2; PMID 16195535
- GJA1: ExTRI2 (20 up, 5 down); PMID 18668519, 37451010, 17624368, 23827947, 24733844, 31555539, 15647452, 25342173 and 17 more
- GJA5: ExTRI2; PMID 21053276
- GJB2: ExTRI2; PMID 28560708
- GLB1: ExTRI2; PMID 17101135
- GLI1: ExTRI2; PMID 22302101
- GLP1R: ExTRI2; PMID 17065399
- GLS: ExTRI2; PMID 29222329
- GLUL: ExTRI2 (2 up, 0 down); PMID 28587384
- GLYR1: ExTRI2; PMID 32370786
- GMFB: ExTRI2; PMID 16331246
- GPD2: ExTRI2; PMID 31887237
- GPLD1: ExTRI2 (5 up, 0 down); PMID 11427526, 11989977, 11435219, 15210717, 12162465
- GPT (glutamic--pyruvic transaminase): ExTRI2; PMID 30315252
- GPX1: ExTRI2; PMID 19729606
- GPX4: ExTRI2 (2 up, 1 down); PMID 37188685, 36844840, 31906464
- GREM2: ExTRI2; PMID 22644325
- GRHL3: ExTRI2 (2 up, 0 down); PMID 29702134
- GRIP1: ExTRI2; PMID 16410316
- GRN: ExTRI2 (2 up, 0 down); PMID 21707777, 22665040, 28174682
- GSR: ExTRI2; PMID 25037998
- GSTK1: ExTRI2; PMID 18255114
- GSTP1: ExTRI2 (3 up, 0 down); PMID 25974399, 22042007
- GSTT1: ExTRI2 (4 up, 0 down); PMID 22207314
- GZMB: ExTRI2; PMID 37584500
- H2AX: ExTRI2 (2 up, 0 down); PMID 20150440, 27629142
- HADHA: ExTRI2 (2 up, 0 down); PMID 24444564
- HAPLN1: ExTRI2; PMID 12586755
- HAS1: ExTRI2 (2 up, 0 down); PMID 33777162, 18400745, 13130151
- HAS2: ExTRI2 (9 up, 1 down); PMID 30415245, 32284328, 28188289, 22825838, 23645665, 33669634
- HAVCR1: ExTRI2 (5 up, 0 down); PMID 16896183, 29071538, 37011503
- HAVCR2: ExTRI2; PMID 21621846
- HBA1: SIGNOR (2 up, 0 down); PMID 20162623
- HBA2: ExTRI2; PMID 16440334
- HBB: ExTRI2, SIGNOR (3 up, 0 down); PMID 20162623, 11154265
- HBEGF: ExTRI2 (4 up, 0 down); PMID 20130271, 28977919, 20208558, 17928891, 12676768
- HBG1: ExTRI2 (14 up, 1 down); PMID 21497119, 14585374, 16171558, 17910885, 12393499, 20975082, 1406669, 19850986 and 5 more
- HBZ: ExTRI2 (4 up, 2 down); PMID 20162623, 16440334
- HECTD1 (HECT domain E3 ubiquitin protein ligase 1): ExTRI2; PMID 33781347
- HEY1: ExTRI2; PMID 31550547
- HGF: ExTRI2 (7 up, 0 down); PMID 35710779, 19692652, 24646687, 15629451
- HIF1A: ExTRI2 (38 up, 6 down); PMID 29772233, 11440977, 11978547, 12482858, 12213806, 33634940, 15023385, 28901388 and 31 more
- HIPK2: ExTRI2; PMID 24586573
- HK2: ExTRI2 (3 up, 0 down); PMID 30037846, 36893911
- HLA-C: ExTRI2; PMID 20610565
- HLA-E: ExTRI2; PMID 31160572
- HLA-G: ExTRI2; PMID 26195547
- HMGB1: ExTRI2 (16 up, 4 down); PMID 19224054, 25614361, 34294368, 24029593, 27033788, 25017707, 25812767, 18402807 and 9 more
- HMOX1 (heme oxygenase 1): ExTRI2 (227 up, 15 down); PMID 31907559, 12376363, 19454702, 29656184, 17320844, 30783082, 16123320, 15118350 and 179 more
- HNF4A: ExTRI2 (2 up, 0 down); PMID 33996803, 17603092, 30873661
- HNRNPD: ExTRI2 (2 up, 0 down); PMID 18789946
- HOTAIR: ExTRI2; PMID 25328122
- HOXB4: ExTRI2; PMID 12855555
- HP (haptoglobin): ExTRI2 (2 up, 0 down); PMID 10445852, 15694370
- HPGDS: ExTRI2 (2 up, 0 down); PMID 25974399, 21300015
- HPSE: ExTRI2; PMID 32640496
- HSD11B1 (hydroxysteroid 11-beta dehydrogenase 1): ExTRI2; PMID 22294469
- HSD11B2: ExTRI2 (2 up, 0 down); PMID 19497972, 25229504, 11696370, 23826195
- HSD3B1: ExTRI2; PMID 16020477
- HSF1: ExTRI2; PMID 9822662
- HSP90AB1: ExTRI2; PMID 12903443
- HSPA12B: ExTRI2; PMID 20488464
- HSPA1A: ExTRI2 (5 up, 0 down); PMID 12062370, 16306130, 18239173, 12842450, 25659128
- HSPA1B: ExTRI2 (9 up, 0 down); PMID 9822662, 25655298, 25712525, 23212905, 21325828, 10547059
- HSPA4 (heat shock protein family A (Hsp70) member 4): ExTRI2 (10 up, 1 down); PMID 28450725, 21193553, 15327774, 34051214, 18374659, 21429295, 23212905, 27354066 and 1 more
- HSPA5: ExTRI2 (19 up, 1 down); PMID 9422727, 24126384, 10653978, 16452230, 24576409, 18556570, 17241871, 29207179 and 8 more
- HSPB1: ExTRI2 (45 up, 3 down); PMID 15774115, 12694807, 16199873, 10547059, 22549003, 10679516, 11710946, 10413591 and 47 more
- HSPB2: ExTRI2 (8 up, 1 down); PMID 12012331, 18552392, 16407830, 12957486, 26877709, 15480425, 16772519, 27222013 and 8 more
- IBSP: ExTRI2; PMID 38110177
- ICAM1: ExTRI2 (95 up, 4 down); PMID 30654085, 11463837, 19185295, 25967876, 19427879, 16845181, 30558829, 23098564 and 84 more
- ID3: ExTRI2 (2 up, 0 down); PMID 16928405, 12087069
- IDE (insulin degrading enzyme): ExTRI2; PMID 23624023
- IDO1: ExTRI2 (10 up, 0 down); PMID 37418963, 24696473, 33706053, 21810259, 16672265, 21576329, 29344159, 30090556
- IER2: ExTRI2; PMID 10903500
- IER3: ExTRI2; PMID 16973576
- IFI27: ExTRI2 (2 up, 0 down); PMID 17989362, 16027723
- IFIH1: ExTRI2; PMID 23684765
- IFIT1: ExTRI2; PMID 23684765
- IFITM1: ExTRI2; PMID 20847954
- IFNA1: ExTRI2 (2 up, 0 down); PMID 12429724, 15241362
- IFNB1: ExTRI2 (13 up, 6 down); PMID 17892396, 24189062, 34039638, 22200507, 17617610, 33984793, 27795299, 28275134 and 6 more
- IFNG: ExTRI2 (39 up, 7 down); PMID 10903740, 17965772, 11673486, 15735741, 15345584, 9582275, 21507199, 29532501 and 36 more
- IGF1: ExTRI2 (3 up, 1 down); PMID 26643857, 29907597, 36071734, 18302237
- IGF1R: ExTRI2; PMID 15805544
- IGF2: ExTRI2 (3 up, 0 down); PMID 17105766, 20610565, 16825605
- IGFBP1 (insulin like growth factor binding protein 1): ExTRI2 (3 up, 0 down); PMID 27036874, 10965886
- IGFBP5: ExTRI2 (3 up, 0 down); PMID 20127863
- IGHE: ExTRI2; PMID 12209089, 11708812
- IGKV1-27 (immunoglobulin kappa variable 1-27): ExTRI2; PMID 26747838
- IKBKB: ExTRI2; PMID 16765938
- IL10: ExTRI2 (107 up, 15 down); PMID 19235539, 17237610, 12112010, 35110525, 24823621, 22909062, 18056366, 26166769 and 102 more
- IL11: ExTRI2 (6 up, 0 down); PMID 23027619, 36268909, 12760902, 18093851, 17332478
- IL12A: ExTRI2 (2 up, 0 down); PMID 16684508, 12807488
- IL12B: ExTRI2, GOA (21 up, 14 down); PMID 25754930, 23315073, 25804385, 10586030, 29637628, 12528891, 15972486, 20851927 and 25 more
- IL12RB2: ExTRI2; PMID 25695486
- IL13: ExTRI2 (5 up, 1 down); PMID 12193714, 16259005, 35714036, 33182052, 32424229, 17389921, 23851685
- IL15: ExTRI2; PMID 28274303
- IL17A: ExTRI2 (20 up, 0 down); PMID 32484796, 28460477, 22637476, 22818182, 29248493, 26071411, 27020669, 35144761 and 11 more
- IL17C: ExTRI2 (2 up, 0 down); PMID 22239058, 25492478
- IL17RA (interleukin 17 receptor A): ExTRI2; PMID 32838607
- IL18: ExTRI2 (12 up, 3 down); PMID 15585325, 15816833, 26884953, 18178861, 17597823, 15971269, 23000553, 18354233 and 6 more
- IL18BP: ExTRI2; PMID 21078084
- IL1A: ExTRI2 (6 up, 1 down); PMID 27480446, 19416727, 20086235, 28444871, 11940570, 19573005, 15528333, 19204729 and 2 more
- IL1B: ExTRI2 (120 up, 12 down); PMID 10228013, 17084586, 24920275, 22379572, 22520385, 27545880, 22831977, 28238855 and 125 more
- IL1R2: ExTRI2; PMID 27154204
- IL1RN: ExTRI2 (5 up, 0 down); PMID 19922413, 24705413, 11877429, 20032479
- IL2: ExTRI2 (13 up, 5 down); PMID 15249725, 10545489, 15514847, 9575191, 22983538, 19324083, 19889958, 16125242 and 7 more
- IL20: ExTRI2 (3 up, 0 down); PMID 15519673, 16709143, 17255956
- IL21: ExTRI2 (2 up, 0 down); PMID 30087184, 24495300
- IL22: ExTRI2 (2 up, 0 down); PMID 27409807, 29916542, 30541887
- IL23A: ExTRI2 (19 up, 0 down); PMID 31668121, 18499470, 18054783, 19554267, 21515794, 16819968, 19592489, 21718315 and 9 more
- IL25: ExTRI2 (2 up, 0 down); PMID 20514301, 28481957
- IL2RA: ExTRI2 (2 up, 0 down); PMID 10820392
- IL31: ExTRI2; PMID 21711332, 20190140
- IL33: ExTRI2 (19 up, 0 down); PMID 22246057, 29095435, 23764374, 27060290, 35776887, 27348082, 26986625, 20689058 and 10 more
- IL37: ExTRI2 (4 up, 0 down); PMID 30918469, 22387269
- IL4: ExTRI2 (12 up, 2 down); PMID 18768853, 16259005, 15013847, 10611455, 16434693, 22859305, 20407878, 19548268 and 5 more
- IL5: ExTRI2 (5 up, 1 down); PMID 10528175, 11306960, 16259005, 20407878, 17389921, 23851685, 12138127, 25692703 and 1 more
- IL6: ExTRI2 (410 up, 19 down); PMID 15195698, 35697992, 9733787, 21457063, 18042545, 26399197, 25982271, 27881147 and 346 more
- IL9: ExTRI2 (3 up, 0 down); PMID 36241625, 12807488, 17578844
- IMPDH2: ExTRI2; PMID 27345838
- INHBA: ExTRI2; PMID 19369349
- INHBE: ExTRI2 (2 up, 0 down); PMID 22313861, 21445090
- INS: ExTRI2 (4 up, 3 down); PMID 22242153, 25496032, 9252422, 9873045, 10585868, 26607759
- IQGAP1 (IQ motif containing GTPase activating protein 1): ExTRI2; PMID 24247724
- IRF3: ExTRI2 (2 up, 0 down); PMID 10585427, 16670275
- IRF4 (interferon regulatory factor 4): ExTRI2; PMID 24863062, 36443297
- IRS1: ExTRI2 (5 up, 3 down); PMID 35521592, 16736133, 26454089, 19703555, 12554784, 21386087
- IRS2: ExTRI2; PMID 12554784
- ISG15 (ISG15 ubiquitin like modifier): ExTRI2; PMID 22729740
- ISYNA1 (inositol-3-phosphate synthase 1): ExTRI2 (4 up, 1 down); PMID 23981673, 11694320, 18541234, 26818089, 36613700
- ITCH: ExTRI2; PMID 35233032
- ITGA3: ExTRI2; PMID 37041434
- ITGA4: ExTRI2; PMID 23243277
- ITGAM: ExTRI2 (5 up, 2 down); PMID 10338395, 20158696, 21971519, 14636828, 15753257, 26954233
- ITGAX: ExTRI2; PMID 34752925
- ITGB1: ExTRI2 (2 up, 0 down); PMID 12200131, 30021392, 31958895
- ITGB3: ExTRI2 (2 up, 1 down); PMID 28160858, 30021392
- ITGB6: ExTRI2 (2 up, 0 down); PMID 21303922
- ITGB8: ExTRI2 (4 up, 0 down); PMID 20519498, 35676251
- ITPR3: ExTRI2 (3 up, 0 down); PMID 34478715, 23878313
- IVL: ExTRI2 (8 up, 0 down); PMID 15304097, 18077140, 11454875, 11698415, 11029458, 11180173, 28165292, 16697418
- JAG1: ExTRI2; PMID 16622004
- JAM2: ExTRI2 (2 up, 0 down); PMID 19164472, 30416798
- JUN: ExTRI2 (46 up, 6 down); PMID 12075451, 15897893, 19235539, 12054430, 12475989, 20345761, 12954641, 21626652 and 51 more
- JUNB: ExTRI2, SIGNOR (12 up, 0 down); PMID 10330170, 22073300, 21436263, 10679065, 19944019, 11854297, 9393876, 21303922 and 3 more
- JUND: ExTRI2 (2 up, 1 down); PMID 11854297, 26814129, 9393876
- KAT5: ExTRI2; PMID 25544752
- KCNB1: ExTRI2; PMID 29297590
- KCNJ1: ExTRI2 (2 up, 0 down); PMID 17003571, 17517644
- KCNJ2: ExTRI2; PMID 27380411
- KCNN4: ExTRI2; PMID 23212096, 23500546
- KDR: ExTRI2 (6 up, 1 down); PMID 21402774, 36071734, 22405822, 22843622, 35783189, 29333385
- KEAP1: ExTRI2; PMID 28213287
- KHDRBS1: ExTRI2; PMID 30954890
- KISS1: ExTRI2 (2 up, 0 down); PMID 32818586, 20066900
- KIT: ExTRI2 (6 up, 0 down); PMID 28977677, 19937254, 35710779, 28965972
- KITLG: ExTRI2 (2 up, 0 down); PMID 19197368, 22515890
- KLF4: ExTRI2 (2 up, 0 down); PMID 37762678, 29880481
- KLF5: ExTRI2 (4 up, 0 down); PMID 19671674, 20086047, 29146991, 30770784
- KLK3: ExTRI2; PMID 11410519
- KRAS: ExTRI2; PMID 21083984
- KRT10 (keratin 10): ExTRI2; PMID 33621359
- KRT23: ExTRI2; PMID 26407593
- KRT8: ExTRI2; PMID 17535969, 25113562
- LAIR1: ExTRI2; PMID 15950745
- LAMC2: ExTRI2; PMID 31301414
- LAMP1: ExTRI2; PMID 31331032
- LAMP2: ExTRI2; PMID 29176575
- LBP: ExTRI2; PMID 23194012
- LCN2 (lipocalin 2): ExTRI2 (8 up, 0 down); PMID 23381626, 18615580, 16222708, 32170733, 26259977, 29803740, 37011503
- LEP (leptin): ExTRI2 (5 up, 0 down); PMID 22573555, 23261058, 36090480, 16403817
- LGALS3: ExTRI2; PMID 23118221
- LGALS9: GOA; PMID 25754930
- LIF: ExTRI2 (5 up, 1 down); PMID 27562703, 26839969, 24008729, 30500112, 15341921, 22894638
- LIMK1: ExTRI2; PMID 16456544
- LINC00958: ExTRI2; PMID 36641130
- LIPF: ExTRI2; PMID 11880276
- LMNB1: ExTRI2; PMID 22246186
- LOX (lysyl oxidase): ExTRI2; PMID 21498085
- LRG1: ExTRI2; PMID 28358372
- LRP1: ExTRI2; PMID 25936756, 29285052
- LRRK2: ExTRI2; PMID 29545743
- LSP1: ExTRI2 (2 up, 0 down); PMID 22683630, 15684321, 23447036, 15265945, 19700666
- LTA: ExTRI2; PMID 11741287
- LTB4R: ExTRI2; PMID 26035589
- LTC4S: ExTRI2; PMID 34437574
- LUM: ExTRI2; PMID 28059449
- LYZ (lysozyme): ExTRI2; PMID 23355332
- MACC1: ExTRI2; PMID 27529686
- MAD2L1: ExTRI2; PMID 20054826
- MAD2L2: ExTRI2; PMID 29360267
- MADCAM1: ExTRI2; PMID 11546645, 19940029
- MAEA: ExTRI2 (2 up, 0 down); PMID 19192109, 27772757
- MAG: ExTRI2 (2 up, 0 down); PMID 12957486, 17729284
- MAOB: ExTRI2; PMID 22922220
- MAP2K3: ExTRI2 (6 up, 0 down); PMID 21083984, 10525544, 33610944, 12482988, 32189389, 22696064, 23535064, 26824501 and 2 more
- MAP2K4: ExTRI2 (4 up, 1 down); PMID 10525544, 33610944, 18381422, 24556602, 12482988
- MAP2K6: ExTRI2 (7 up, 7 down); PMID 12482988, 19100307, 10480932, 21633889, 33847130, 15082758, 33863779, 9575191 and 4 more
- MAP3K10: ExTRI2; PMID 33533257
- MAP3K11: ExTRI2; PMID 19672773
- MAP3K5: ExTRI2 (4 up, 0 down); PMID 32342591, 33610944, 24210125, 11513480, 36950779, 25296712
- MAP4: ExTRI2; PMID 25633728, 19915797
- MAPK1: ExTRI2 (18 up, 19 down); PMID 12012331, 33786627, 12697810, 18314537, 11490356, 37849727, 10586030, 10549623 and 33 more
- MAPK11: ExTRI2 (3 up, 0 down); PMID 29128611, 22415779, 23457629, 24931668
- MAPK13: ExTRI2; PMID 19539422
- MAPK7: ExTRI2; PMID 18588859
- MAPKAP1: ExTRI2; PMID 21745629
- MAPKAPK2: ExTRI2 (80 up, 6 down); PMID 16198317, 23152511, 16774924, 32429593, 25233471, 22401915, 20596525, 10514501 and 150 more
- MAPKAPK3: ExTRI2 (7 up, 0 down); PMID 10514501, 37439223, 8626550, 24935968, 20214976, 18508601, 29187369, 12725866 and 4 more
- MAPKAPK5: ExTRI2 (6 up, 0 down); PMID 33936034, 26709779, 24651460, 20739663, 9628874, 17254968, 28941148, 12808055 and 5 more
- MAPT: ExTRI2 (2 up, 0 down); PMID 26219917, 26496817, 29404777, 12629164
- MAS1L: ExTRI2; PMID 36039965
- MASP1: ExTRI2; PMID 35849032
- MAT2B: ExTRI2; PMID 32738342
- MBD2: ExTRI2; PMID 18621910
- MBP: ExTRI2 (3 up, 0 down); PMID 12957486, 17729284, 17235686, 9207191
- MC1R: ExTRI2; PMID 19389701
- MCL1: ExTRI2 (6 up, 5 down); PMID 18497081, 18036649, 23456625, 16617327, 12612065, 20168333, 24292713, 26196844 and 5 more
- MCM6: ExTRI2; PMID 21538324
- MDK (midkine): ExTRI2; PMID 10444571
- MDM2: ExTRI2; PMID 11877395, 21455220
- MEF2A: ExTRI2 (9 up, 0 down); PMID 9858528, 15111488, 12075451, 10805738, 16620308, 33521860, 10896679, 9988769 and 5 more
- MEF2C: ExTRI2 (18 up, 0 down); PMID 26552705, 15890335, 10852968, 23137781, 18955699, 9069290, 17264149, 17568621 and 13 more
- MEFV: ExTRI2; PMID 23479736
- MERTK: ExTRI2; PMID 31390228
- MFF: ExTRI2; PMID 26116440
- MICA: ExTRI2 (2 up, 0 down); PMID 30458325, 12773514, 28197392
- MIF: ExTRI2 (6 up, 0 down); PMID 20830230, 30944975, 36878933, 24928996
- MIR125A: ExTRI2; PMID 21060679
- MIR146B: ExTRI2 (2 up, 0 down); PMID 31388770
- MIR17HG: ExTRI2; PMID 34145399, 22828869
- MIR27A: ExTRI2 (3 up, 0 down); PMID 34190406
- MIR320A (microRNA 320a): ExTRI2 (2 up, 0 down); PMID 32991325, 30066913
- MIRLET7G: ExTRI2 (2 up, 0 down); PMID 26489607
- MIRLET7I: ExTRI2; PMID 31388770
- MITF: ExTRI2 (36 up, 3 down); PMID 26829032, 31877112, 17083486, 29485733, 19207217, 21667118, 30956031, 36145089 and 23 more
- MKI67: ExTRI2; PMID 29765986
- MKNK1: ExTRI2 (4 up, 0 down); PMID 17130135, 29576605, 17903173, 29045529, 23109423, 30846722, 23372691, 15956580 and 1 more
- MKS1: ExTRI2; PMID 30205157
- MLC1: ExTRI2 (2 up, 0 down); PMID 11741826
- MLIP: ExTRI2 (2 up, 0 down); PMID 12208764, 23583370
- MME: ExTRI2; PMID 23624023
- MMP1 (matrix metallopeptidase 1): ExTRI2 (69 up, 12 down); PMID 11284732, 12624781, 19407154, 16532349, 16098031, 21935932, 17475625, 23978194 and 55 more
- MMP10: ExTRI2 (3 up, 1 down); PMID 24884523, 27654284, 16580524
- MMP12: ExTRI2 (2 up, 2 down); PMID 33958583, 25435370
- MMP13: ExTRI2 (76 up, 13 down); PMID 16648633, 17621549, 16046111, 20109185, 10601295, 10765924, 9891015, 11292680 and 58 more
- MMP14: ExTRI2 (3 up, 0 down); PMID 19122179, 24115593, 19617536, 20071690
- MMP2: ExTRI2 (78 up, 15 down); PMID 24479681, 29382922, 30564960, 32224968, 31479773, 17088079, 19322035, 23712777 and 78 more
- MMP3: ExTRI2 (38 up, 3 down); PMID 17591882, 29210073, 16532349, 35028055, 24464212, 21935932, 25956994, 23206705 and 27 more
- MMP7: ExTRI2 (4 up, 0 down); PMID 18548257, 24662827, 26116564, 17977560
- MMP8: ExTRI2 (3 up, 0 down); PMID 28283184, 19122179, 22141456, 19708869
- MMP9: ExTRI2 (155 up, 23 down); PMID 20066900, 25739356, 21354263, 24479681, 30087833, 17464186, 30564960, 17615683 and 148 more
- MPO: ExTRI2 (3 up, 1 down); PMID 24956528, 36627690, 28739823, 25164947, 35178052
- MRC1 (mannose receptor C-type 1): ExTRI2 (3 up, 0 down); PMID 36746295, 29067676, 29249556
- MRPL12: ExTRI2; PMID 32805647
- MS4A1: ExTRI2; PMID 20824698
- MS4A8: ExTRI2; PMID 20824698
- MSH2: ExTRI2 (2 up, 0 down); PMID 24138903, 22493490
- MSN: ExTRI2 (3 up, 0 down); PMID 32399403, 21327982, 19395553
- MSR1: ExTRI2 (12 up, 1 down); PMID 19383244, 26911455, 17173973, 24466325, 26363227, 21736734, 10969071
- MSTN: ExTRI2 (8 up, 0 down); PMID 18372235, 16125157, 19218333, 20568119, 21282204
- MTOR: ExTRI2 (7 up, 3 down); PMID 23354775, 20657550, 36765834, 23315073, 22001647, 19549188, 24988221
- MUC1: ExTRI2; PMID 28822766
- MUC13: ExTRI2; PMID 33811139
- MUC2: ExTRI2 (4 up, 0 down); PMID 16227528, 20198339, 12482999
- MUC5AC: ExTRI2 (18 up, 3 down); PMID 12690113, 34167450, 17555715, 11698399, 22239058, 18339016, 27595564, 32140039 and 11 more
- MUC5B: ExTRI2 (5 up, 0 down); PMID 22232712, 24717875, 17200179, 19556605
- MUL1: ExTRI2; PMID 35233032
- MX1: ExTRI2 (2 up, 0 down); PMID 26288353, 12595530
- MYC: ExTRI2 (12 up, 5 down); PMID 25908095, 27913436, 20739663, 30301877, 35851415, 25935309, 35430810, 22503847 and 16 more
- MYCN: ExTRI2; PMID 22302101, 18247374
- MYD88: ExTRI2 (2 up, 0 down); PMID 23701951, 24825603
- MYF5: ExTRI2; PMID 15890335
- MYL2: ExTRI2; PMID 9988769
- MYLK (myosin light chain kinase): ExTRI2 (3 up, 2 down); PMID 12532105, 29767236, 23602051, 25944844, 21360574
- MYLK3: ExTRI2 (3 up, 0 down); PMID 34251297, 19577248
- MYOD1 (myogenic differentiation 1): ExTRI2 (6 up, 0 down); PMID 9988769, 27551368, 21397010, 10805738, 22337877, 17652429
- MYOG: ExTRI2 (10 up, 2 down); PMID 19726745, 17468105, 27551368, 15208625, 16079187, 23330363, 17264149, 11027504 and 5 more
- NAIP: ExTRI2; PMID 37205371
- NAMPT: ExTRI2 (3 up, 0 down); PMID 17268065, 24649111, 29393413
- NANOG: ExTRI2 (2 up, 1 down); PMID 35103981, 29880481, 24746804, 26025760
- NANOS2: ExTRI2; PMID 28395336
- NCAN: ExTRI2 (2 up, 0 down); PMID 22525836
- NCF1: ExTRI2; PMID 26116564
- NCF2: ExTRI2; PMID 26116564
- NCOA4: ExTRI2 (2 up, 0 down); PMID 33784507, 37832398
- NDRG1: ExTRI2 (2 up, 0 down); PMID 34662721, 29738439
- NEAT1: ExTRI2 (2 up, 0 down); PMID 27481557, 29257236
- NEDD4: ExTRI2; PMID 19955483
- NES: ExTRI2 (2 up, 0 down); PMID 27894083
- NEUROG3: ExTRI2; PMID 16337165
- NFAT5: ExTRI2 (18 up, 0 down); PMID 12359721, 17003571, 34537377, 18367666, 21712438, 18056707, 23324178, 28356704 and 4 more
- NFATC1: ExTRI2 (25 up, 2 down); PMID 34566650, 17052691, 16498455, 12944472, 31972206, 35800294, 26079882, 24863062 and 18 more
- NFATC4: ExTRI2 (2 up, 0 down); PMID 37193048, 21487043
- NFE2L2: ExTRI2 (47 up, 9 down); PMID 29940171, 29864924, 22312287, 25134437, 27454768, 23329300, 25935309, 18593583 and 44 more
- NFKBIA: ExTRI2 (3 up, 1 down); PMID 16955245, 16207380, 20086235, 23747218
- NGF: ExTRI2 (13 up, 0 down); PMID 21912224, 29901090, 25957627, 30260705, 18006062, 17651887, 31077183, 11885780 and 1 more
- NGFR: ExTRI2 (4 up, 0 down); PMID 18006062, 19916560
- NID2: ExTRI2; PMID 17177854
- NKX2-5: ExTRI2 (2 up, 0 down); PMID 21053276, 32895058
- NLRC4 (NLR family CARD domain containing 4): ExTRI2 (4 up, 0 down); PMID 37205371, 36430236, 27175981
- NLRP1: ExTRI2 (4 up, 0 down); PMID 36315050, 36693106
- NLRP3: ExTRI2 (12 up, 2 down); PMID 30158835, 31326388, 19204729, 26884953, 32892075, 30728885, 31903272, 33717117 and 5 more
